Receptor: CDH3
Organism: Homo sapiens
Protein name: Cadherin-3

Ligands in cell-cell communication lists:
1. CDH3 (Cadherin-3): listed by CellChatDB v2, CellPhoneDB v5, ConnectomeDB2025, NicheNet v1, NicheNet v2; CDH signalling; cell-cell contact; KEGG: hsa04514; Adhesion by Cadherin; adhesion-adhesion; PMID 28045038
2. CDH1 (Cadherin-1): listed by NicheNet v1; predicted